# dl-Methylephedrine saccharinate (JAN)
KEGG drug D09842

[Properties]
Formula: C7H5NO3S. C11H17NO
Exact mass: 362.13
Mol weight: 362.4433

[Efficacy]
Bronchodilator, Adrenergic receptor agonist

[Targets]
ADRB
ADRA1
ADRA2

[Pathways of the targets]
Neuroactive ligand-receptor interaction (hsa04080)
Vascular smooth muscle contraction (hsa04270)
Salivary secretion (hsa04970)

[Interactions]
Drug interaction

[Class]
Cardiovascular agent
DG01456  Adrenergic receptor agonist
DG01450  alpha-Adrenergic receptor agonist
DG01448  alpha1-Adrenergic receptor agonist
DG01455  beta-Adrenergic receptor agonist
DG01451  beta1-Adrenergic receptor agonist
DG01452  beta2-Adrenergic receptor agonist
DG01453  beta3-Adrenergic receptor agonist
DG01466  Adrenergic receptor antagonist
DG01464  beta-Adrenergic receptor antagonist
DG01461  beta1-Adrenergic receptor antagonist

[Classification]
Risk category of Japanese OTC drugs > Designated second-class OTC drugs > Inorganic and organic chemicals > Methylephedrine
Risk category of Japanese OTC drugs > Second-class OTC drugs > Inorganic and organic chemicals > Methylephedrine
Target-based classification of drugs > G Protein-coupled receptors > Rhodopsin family > Adrenaline > ADRA1
Target-based classification of drugs > G Protein-coupled receptors > Rhodopsin family > Adrenaline > ADRA2
Target-based classification of drugs > G Protein-coupled receptors > Rhodopsin family > Adrenaline > ADRB

[Comment]
Phenethylamine derivative
Chemical structure group: DG01229
Product (DG01229): D02109<JP>

[Cross-references]
PubChem: 124490581
LigandBox: D09842
